Organism: Saccharomyces cerevisiae S288C
Source: Saccharomyces Genome Database

Targets (17):
- SCO1 (YBR037C), Cu-binding protein SCO1
- CHS2 (YBR038W), chitin synthase CHS2
- ATG42 (YBR139W), carboxypeptidase C
- SWI5 (YDR146C), DNA-binding transcription factor SWI5
- YHP1 (YDR451C), Yhp1p
- PPN1 (YDR452W), endopolyphosphatase
- VMA8 (YEL051W), H(+)-transporting V1 sector ATPase subunit D: chromatin immunoprecipitation-PCR
- CDC20 (YGL116W), ubiquitin-protein transferase activating protein CDC20
- MTC6 (YHR151C), Mtc6p
- SPO12 (YHR152W), Spo12p
- IRC8 (YJL051W), Irc8p
- JSN1 (YJR091C), Jsn1p
- BUD4 (YJR092W), Bud4p
- UTH1 (YKR042W), SUN family protein UTH1
- VMA6 (YLR447C), H(+)-transporting V0 sector ATPase subunit d: chromatin immunoprecipitation-PCR
- SUR7 (YML052W), Sur7p
- YML053C, uncharacterized protein

Regulator: FKH2
Regulator gene: YNL068C, forkhead family transcription factor FKH2
